Pentetic Acid
organism not stated, Comparative Toxicogenomics Database, MeSH D004369

Interactions in context:
- [Pentetic Acid results in decreased abundance of Copper] inhibits the reaction [[APP protein modified form binds to Copper] which results in increased chemical synthesis of Hydrogen Peroxide] (PMID 12192006)
